Left side:
- (5Z,8Z,11Z,14Z,17Z)-eicosapentaenoyl-CoA [(5Z,8Z,11Z,14Z,17Z)-icosapentaenoyl-CoA(4−)]: CHEBI:73862; formula C41H60N7O17P3S, charge -4; SMILES CC/C=C\C/C=C\C/C=C\C/C=C\C/C=C\CCCC(=O)SCCNC(=O)CCNC(=O)[C@H](O)C(C)(C)COP(=O)([O-])OP(=O)([O-])OC[C@H]1O[C@@H](n2cnc3c(N)ncnc32)[C@H](O)[C@@H]1OP(=O)([O-])[O-]
- H2O [water]: CHEBI:15377; formula H2O, charge 0; SMILES O
Right side:
- (5Z,8Z,11Z,14Z,17Z)-eicosapentaenoate [all-cis-5,8,11,14,17-icosapentaenoate]: CHEBI:58562; formula C20H29O2, charge -1; SMILES CC/C=C\C/C=C\C/C=C\C/C=C\C/C=C\CCCC(=O)[O-]
- CoA [coenzyme A(4−)]: CHEBI:57287; formula C21H32N7O16P3S, charge -4; SMILES CC(C)(COP(=O)([O-])OP(=O)([O-])OC[C@H]1O[C@@H](n2cnc3c(N)ncnc32)[C@H](O)[C@@H]1OP(=O)([O-])[O-])[C@@H](O)C(=O)NCCC(=O)NCCS
- H(+) [hydron]: CHEBI:15378; formula H, charge 1; SMILES [H+]
Reaction SMILES (left to right): CC/C=C\C/C=C\C/C=C\C/C=C\C/C=C\CCCC(=O)SCCNC(=O)CCNC(=O)[C@H](O)C(C)(C)COP(=O)([O-])OP(=O)([O-])OC[C@H]1O[C@@H](N2C=NC3=C2N=CN=C3N)[C@H](O)[C@@H]1OP(=O)([O-])[O-].[H]O[H]>>CC/C=C\C/C=C\C/C=C\C/C=C\C/C=C\CCCC(=O)[O-].CC(C)(COP(=O)([O-])OP(=O)([O-])OC[C@H]1O[C@@H](N2C=NC3=C2N=CN=C3N)[C@H](O)[C@@H]1OP(=O)([O-])[O-])[C@@H](O)C(=O)NCCC(=O)NCCS.[H+]
Status: approved, chemically balanced.

Enzymes curated in Swiss-Prot (3 proteins, 3 organisms):
- Homo sapiens (Human): ABCD3, ATP-binding cassette sub-family D member 3 (P28288; physiological direction left-to-right; curator inference; PMID:24333844, PMID:29397936)
- Mus musculus (Mouse): Abcd3, ATP-binding cassette sub-family D member 3 (P55096; physiological direction left-to-right; by similarity)
- Rattus norvegicus (Rat): Abcd3, ATP-binding cassette sub-family D member 3 (P16970; physiological direction left-to-right; by similarity)

Literature: PMID:24333844

These participants make up RHEA:67712: (5Z,8Z,11Z,14Z,17Z)-eicosapentaenoyl-CoA + H2O = (5Z,8Z,11Z,14Z,17Z)-eicosapentaenoate + CoA + H(+)
Gene Ontology function: GO:0052816 long-chain fatty acyl-CoA hydrolase activity
Cross-references: MetaCyc RXN-13430; KEGG R08179
Specific form of: a long-chain fatty acyl-CoA + H2O = a long-chain fatty acid + CoA + H(+) (RHEA:67680)
